Caption: Epi regulatory pathway on BAG3 expression. Epi in cardiomyocytes induces, possibly through PKA, ERK phosphorylation. Phosphorylated ERK was also shown to phosphorylate CK2α, which then phosphorylates α-catenin, abrogating its inhibitory effect on β-catenin as previously described.β-Catenin is indeed free to translocate into the nucleus where it acts as transcription factor, together with LEF-1, enhancing mir-371–373 cluster transcription. Mature miR-371a-5p binds the wt BAG3 3′-UTR enhancing protein translation (a). When the homozygous g2252c mutation occurs, miR-371a-5p can no longer bind to the 3′-UTR of BAG3 and no increase of BAG3 is obtained in response to epi (b)
Paper: A novel miR-371a-5p-mediated pathway, leading to BAG3 upregulation in cardiomyocytes in response to epinephrine, is lost in Takotsubo cardiomyopathy. M d'Avenia, et al. Cell Death Dis. 2015 Oct;6(10):e1948. PMC4632305, Figure 6
Pathway figure: Epi regulatory pathway on BAG3 expression
